ESCO1, establishment of sister chromatid cohesion N-acetyltransferase 1 (Homo sapiens)
============================================================

Lipid-related gene in the LIPID MAPS Proteome Database (LMP005523). Gene ID 114799. UniProt Q5FWF5.

Synonyms: A930014I12Rik; CTF; ECO1; EFO1; ESO1
Alternate names: N-acetyltransferase ESCO1; EFO1p; hEFO1; CTF7 homolog 1; ECO1 homolog 1; ESO1 homolog 1; establishment factor-like protein 1; establishment of cohesion 1 homolog 1
Map Location: 18q11.2
EC Number: 2.3.1.-
Summary: ESCO1 belongs to a conserved family of acetyltransferases involved in sister chromatid cohesion (Hou and Zou, 2005 [PubMed 15958495]).[supplied by OMIM, Mar 2008]
Function: Acetyltransferase required for the establishment of sister chromatid cohesion and couple the processes of cohesion and DNA replication to ensure that only sister chromatids become paired together. In contrast to the structural cohesins, the deposition and establishment factors are required only during S phase. Acts by mediating the acetylation of cohesin component SMC3. {ECO
Ptm: Phosphorylated during mitosis. {ECO
Similarity: Belongs to the acetyltransferase family. ECO subfamily.
Subcellular Location: Nucleus. Chromosome. Note=Nuclear at interphase, associated with chromosomes during mitosis.
Tissue Specificity: Widely expressed. Expressed in heart, brain, liver, placenta, lung, kidney and pancreas. Highly expressed in muscle.
Reactome pathways: Cell Cycle; Cell Cycle, Mitotic; Establishment of Sister Chromatid Cohesion; S Phase
GO function: metal ion binding (IEA); transferase activity, transferring acyl groups (IEA)
GO process: mitotic cell cycle (TAS); post-translational protein acetylation (IMP); regulation of DNA replication (IMP); sister chromatid cohesion (IEA)
GO component: chromatin (IDA); nucleoplasm (TAS)
Domains: N-acetyltransferase ESCO, acetyl-transferase domain; N-acetyltransferase ESCO, zinc-finger; N-acetyltransferase ESCO1